Unbranched-1-6-Mannan (cpd36843) in ModelSEED biochemistry

formula C24H40O21R2, charge 0; SMILES *O[C@@H]1O[C@H](CO[C@@H]2O[C@H](CO[C@@H]3O[C@H](CO[C@@H]4O[C@H](CO)[C@@H](O*)[C@H](O)[C@@H]4O)[C@@H](O)[C@H](O)[C@@H]3O)[C@@H](O)[C@H](O)[C@@H]2O)[C@@H](O)[C@H](O)[C@@H]1O

Synonyms: a fungal cell wall mannan backbone; an unbranched alpha-(1,6)-D-mannan

MetaCyc Unbranched-1-6-Mannan

Formed in:
- 3 H2O + Branched-alpha-1-6-mannans <=> 3 D-Mannose + Unbranched-1-6-Mannan (rxn41678, EC 3.2.1.77)
Consumed in:
- H2O + Unbranched-1-6-Mannan <=> 2 16-alpha-D-Mannosyloligosaccharides (rxn46823, EC 3.2.1.101)